Caption: KEGG pathway analysis and differential abundance analysis diagram. NCD vs. HFD [(A1) NEG ion, (A2) POS ion], NCD vs. NCD + MBPs [(B1) NEG ion, (B2) POS ion], HFD vs. HFD + MBPs [(C1) NEG ion, (C2) POS ion]. Different colors of pathways indicate that pathways belong to different metabolic classifications. Line segments indicate the up-regulated or down-regulated of this pathway. Positive value of line segments indicates the overall up-regulation of this pathway; otherwise, it indicates the overall down-regulation of this pathway. The size of the end point of the line segment indicates the amount of substance annotated in the pathway.
Paper: Improvement in Mung Bean Peptide on High-Fat Diet-Induced Insulin Resistance Mice Using Untargeted Serum Metabolomics. Lina Li, et al. Front Nutr. 2022;9:893270. PMC9101312, F10
Pathway figure: Improvement in Mung Bean Peptide on High-Fat Diet-Induced Insulin Resistance Mice Using Untargeted Serum Metabolomics
